non-gastric H+/K+-exchanging ATPase
KEGG ortholog K01544
Symbol: ATP12A
EC: 7.2.2.19

Pathways:
* Oxidative phosphorylation (map00190)
* Metabolic pathways (map01100)

Functional classification:
* Enzymes > 7. Translocases > 7.2  Catalysing the translocation of inorganic cations > 7.2.2  Linked to the hydrolysis of a nucleoside triphosphate > 7.2.2.19  H+/K+-exchanging ATPase

Genes in model organisms:
* Homo sapiens (human): ATP12A
* Mus musculus (house mouse): Atp12a
* Rattus norvegicus (rat): Atp12a

Cross-references:
* GO: 0008900
* TC: 3.A.3.1.4 3.A.3.1.13

References:
* Grishin AV et al. Cloning and characterization of the entire cDNA encoded by ATP1AL1--a member of the human Na,K/H,K-ATPase gene family. FEBS Lett 349:144-50 (1994) PMID:8045293
